Organism: Bacillus subtilis 168
Source: SubtiWiki

Genes in order:
1. yerB (BSU_06570): unknown
2. yerC (BSU_06580): unknown

Activated by: spo0A

Operon: yerB to yerC operon
